Pathway: coenzyme F420 biosynthesis
Organism: Methanococcus maripaludis (strain C6 / ATCC BAA-1332)

Class: Cofactor biosynthesis

Member: 2-amino-5-formylamino-6-ribosylaminopyrimidin-4(3H)-one 5'-monophosphate deformylase, gene arfB (MmarC6_0966), UniProt A9A8V8, EC 3.5.1.102
  2-amino-5-formylamino-6-(5-phospho-D-ribosylamino)pyrimidin-4(3H)-one + H2O = 2,5-diamino-6-(1-D-ribosylamino)pyrimidin-4(3H)-one 5'-phosphate + formate + H(+) [RHEA:27282]
  Cofactors: Fe(2+), Zn(2+)
  Evidence for the pathway: by sequence model
Member: 2-phospho-L-lactate guanylyltransferase, gene cofC (MmarC6_0835), UniProt A9A8H9, EC 2.7.7.68
  (2S)-2-phospholactate + GTP + H(+) = (2S)-lactyl-2-diphospho-5'-guanosine + diphosphate [RHEA:63424]
  Evidence for the pathway: by sequence model
Member: 2-phospho-L-lactate transferase, gene cofD (MmarC6_0506), UniProt A9A6P5, EC 2.7.8.28
  (2S)-lactyl-2-diphospho-5'-guanosine + 7,8-didemethyl-8-hydroxy-5-deazariboflavin = oxidized coenzyme F420-0 + GMP + H(+) [RHEA:63444]
  Cofactors: Mg(2+)
  Evidence for the pathway: by sequence model
Member: Coenzyme F420:L-glutamate ligase, gene cofE (MmarC6_1718), UniProt A9AB07, EC 6.3.2.31, 6.3.2.34
  oxidized coenzyme F420-0 + GTP + L-glutamate = oxidized coenzyme F420-1 + GDP + phosphate + H(+) [RHEA:30555]
  oxidized coenzyme F420-1 + GTP + L-glutamate = oxidized coenzyme F420-2 + GDP + phosphate + H(+) [RHEA:30523]
  Cofactors: Mg(2+), Mn(2+), K(+)
  Evidence for the pathway: by sequence model
